Organism: Homo sapiens
Category: Metabolite Pathway / Drug Action

Summary
Nirmatrelvir is an oral protease inhibitor with emergency use authorization for the treatment of mild-to-moderate COVID-19. In December 2021 Paxlovid, a co-package of nirmatrelvir and ritonavir, was granted emergency use by the FDA. Paxlovid was approved for use in Canada in January 2022 for the treatment of adult patients with mild-moderate COVID-19. Later, it was granted conditional marketing authorization by the European Commission on January 27, 2022. Severe acute respiratory syndrome conronavirus 2 (SARS-CoV-2) is the causative agent of COVID-19, and is a respiratory disease that is capable of progressing to viral pneumonia and acute respiratory distress syndrome (ARDS). COVID-19 can be fatal. Like other RNA viruses, SARS-CoV-2 depends on RNA-dependent RNA polymerase (RdRp) for genomic replication. SARS-CoV-2 lipoviroparticles enter target hepatocytes via receptor-mediated endocytosis. Viral RNA is released from the mature SARS-CoV-2 virion and translated at the endoplasmic reticulum. SARS-CoV-2 RNA is translated into Replicase polypotein 1ab by host ribosomes. Replicase Protein 1ab is regularly cleaved by SARS-CoV-2 3C-like proteinase nsp5 and Papain-like protease nsp3 into various proteins required for RNA replication, mature virus synthesis, and the enzymes required for the cleavage of the polyprotein. These proteins include host translation inhibitor nsp1, non-structural protein 2, papain-like protease nsp3, non-structural protein 4, 3C-like proteinase nsp5, non-structural protein 6, non-structural protein 7, non-structural protein 8, RNA-capping enzyme subunit nsp9, non-structural protein 10, RNA-directed RNA polymerase nsp12, helicase nsp13, guanine-N7 methyltransferase nsp14, uridylate-specific endoribonuclease nsp15, and 2'-O-methyltransferase nsp16. SARS-CoV-2 RNA that was released from the virus is normally replicated by RNA polymerase which is comprised of nsp7, nsp8, and nsp12. Nimatrelvir inhibits a cysteine residue in 3C-like protease (3-CL) of SARS-CoV-2, which is the main protease that cleaves replicase polyprotein 1ab. The cysteine is responsible for the activity of the 3CL. This prevents the polyprotein from being cleaved into the various nonstructural proteins required for viral RNA replication, including proteases. SARS-CoV-2 RNA that was released is prevented from replicating due to the inhibition of polyprotein cleavage. Due to the inhibition of RNA replication, mature, infective viruses are unable to be assembled and released.

Proteins
Solute carrier organic anion transporter family member 1B1 (SLCO1B1, Q9Y6L6)

Compounds and other labels in the diagram
Inhibition; Magnesium; Manganese; Protein; Ribosome

References
PMID 33055231, PMID 32284326, PMID 33098476, PMID 27799534, PMID 33460213, PMID 29126136, PMID 10358072, PMID 10601278, PMID 10644574

Pathway: Nirmatrelvir Action Pathway (SMP0125971, PW127544)